L-leucine biosynthesis in Escherichia coli (strain SE11)

Class: Amino-acid biosynthesis

Sub-pathway: L-leucine from 3-methyl-2-oxobutanoate
Step 1 of 4: 2-isopropylmalate synthase, gene leuA (ECSE_0074), UniProt B6HZ24, EC 2.3.3.13
  3-methyl-2-oxobutanoate + acetyl-CoA + H2O = (2S)-2-isopropylmalate + CoA + H(+) [RHEA:21524]
  Cofactors: Mn(2+)
  Location: Cytoplasm
  Evidence for the pathway: by sequence model
Step 2 of 4: 3-isopropylmalate dehydratase large subunit, gene leuC (ECSE_0072), UniProt B6HZ52, EC 4.2.1.33
  (2R,3S)-3-isopropylmalate = (2S)-2-isopropylmalate [RHEA:32287]
  Cofactors: [4Fe-4S] cluster
  Evidence for the pathway: by sequence model
Step 2 of 4: 3-isopropylmalate dehydratase small subunit, gene leuD (ECSE_0071), UniProt B6HZ51, EC 4.2.1.33
  (2R,3S)-3-isopropylmalate = (2S)-2-isopropylmalate [RHEA:32287]
  Evidence for the pathway: by sequence model
